Organism: Anaeromyxobacter dehalogenans (strain 2CP-C)

Sub-pathway: L-glutamate 5-semialdehyde from L-glutamate
Step 1 of 2: Glutamate 5-kinase, gene proB (Adeh_0211), UniProt Q2IMF3, EC 2.7.2.11
  L-glutamate + ATP = L-glutamyl 5-phosphate + ADP [RHEA:14877]
  Location: Cytoplasm
  Evidence for the pathway: by sequence model
Step 2 of 2: Gamma-glutamyl phosphate reductase, gene proA (Adeh_0212), UniProt Q2IMG0, EC 1.2.1.41
  L-glutamate 5-semialdehyde + phosphate + NADP(+) = L-glutamyl 5-phosphate + NADPH + H(+) [RHEA:19541]
  Location: Cytoplasm
  Evidence for the pathway: by sequence model

Pathway: L-proline biosynthesis (amino-acid biosynthesis) in Anaeromyxobacter dehalogenans (strain 2CP-C).
